Data on one enzyme class from the literature (BRENDA) (part 5 of 6)
Reaction: CnHmCO-C3O3H7 + H2O = CnHmCO2H + glycerol

Kim, R.; Suh, M. The GxSxG motif of Arabidopsis monoacylglycerol lipase (MAGL6 and MAGL8) is essential for their enzyme activities (2016), Appl. Biol. Chem., 59, 833-840 .
Organisms: Arabidopsis thaliana, Homo sapiens
Substrates and products: 4-nitrophenyl acetate + H2O -> 4-nitrophenol + acetate [Homo sapiens, Arabidopsis thaliana]; 7-hydroxycoumarinyl arachidonate + H2O -> 7-hydroxycoumarin + arachidonate [Homo sapiens, Arabidopsis thaliana]; usage of a substrate with linoleic acid at the sn-1 position for enzyme activity assays [Homo sapiens]; usage of a substrate with linoleic acid at the sn-1 position for enzyme activity assays. The Arabidopsis thaliana isozyme MAGL16 (AtMAGL16) shows very weak lipase activity. AtMAGL16 may not be involved in the hydrolysis of lipid substrates [Arabidopsis thaliana]; usage of a substrate with linoleic acid at the sn-1 position for enzyme activity assays. The Arabidopsis thaliana isozyme MAGL6 (AtMAGL6) shows strong lipase activity [Arabidopsis thaliana]; usage of a substrate with linoleic acid at the sn-1 position for enzyme activity assays. The Arabidopsis thaliana isozyme MAGL8 (AtMAGL8) shows strong lipase activity [Arabidopsis thaliana]
Inhibitors (-): phenylmethylsulfonyl fluoride (PMSF is able to produce an irreversible MAGL-PMSF adduct and hydrofluoric acid (HF), by specifically binding to the hydroxyl group of the serine residue in the active site of the serine protease, thereby inhibiting its enzymatic activity; PMSF is able to produce an irreversible MAGL-PMSF adduct and hydrofluoric acid (HF), by specifically binding to the hydroxyl group of the serine residue in the active site of the serine protease, thereby inhibiting its enzymatic activity) [Arabidopsis thaliana]; phenylmethylsulfonyl fluoride (PMSF is able to produce an irreversible MAGL-PMSF adduct and hydrofluoric acid (HF), by specifically binding to the hydroxyl group of the serine residue in the active site of the serine protease, thereby inhibiting its enzymatic activity) [Homo sapiens]
IC50: 0.0023 mM for phenylmethylsulfonyl fluoride (pH 8.0-9.0, 37°C, recombinant enzyme) [Arabidopsis thaliana]; 0.00235 mM for phenylmethylsulfonyl fluoride (pH 8.0-9.0, 37°C, recombinant enzyme) [Arabidopsis thaliana]; 0.0032 mM for phenylmethylsulfonyl fluoride (versus 7-4-nitrophenylacetate, pH 8.0-9.0, 37°C, recombinant enzyme) [Homo sapiens]; 0.0033 mM for phenylmethylsulfonyl fluoride (versus 7-hydroxycoumarinyl arachidonate, pH 8.0-9.0, 37°C, recombinant enzyme) [Homo sapiens]
Specific activity: 0.13 µmol/min/mg (purified recombinant MBP-tagged wild-type enzyme, pH 8.0-9.0, 37°C) [Arabidopsis thaliana]; 0.2 µmol/min/mg (purified recombinant MBP-tagged mutant S139G enzyme, pH 8.0-9.0, 37°C) [Arabidopsis thaliana]; 19.3 µmol/min/mg (purified recombinant MBP-tagged wild-type enzyme, pH 8.0-9.0, 37°C) [Arabidopsis thaliana]; 21.8 µmol/min/mg (purified recombinant MBP-tagged wild-type enzyme, pH 8.0-9.0, 37°C) [Arabidopsis thaliana]
Function: evolution (the GxSxS motif is conserved in monoacylglycerol lipases (MAGLs)) [Homo sapiens, Arabidopsis thaliana]; malfunction (amino acid changes of the GxSxG motif in AtMAGL6 alters the nucleophilic elbow structure, which is the active site of MAGLs. Mutating the GxSxG motif in the recombinant maltose binding protein (MBP):AtMAGL6 protein to SxSxG, GxAxG, and GxSxS motifs completely demolishes the activities of the mutant MAGL) [Arabidopsis thaliana]; malfunction (computational modeling shows that amino acid changes of the GxSxG motif in AtMAGL8 alters the nucleophilic elbow structure, which is the active site of MAGLs. Mutating the GxSxG motif in the recombinant maltose binding protein (MBP):AtMAGL8 protein to SxSxG, GxAxG, and GxSxS motifs completely demolishes the activities of the mutant MAGL) [Arabidopsis thaliana]; no significant differences are observed between the activities of AtMAGL16 wild-type form harboring the SxSxG motif, and mutant AtMAGL16 containing the GxSxG motif. Enzyme structure modelling using the crystal structure of human MAGL, PDB ID 3HJU [Arabidopsis thaliana]; the glycine and serine residues of the GxSxG motif are essential for AtMAGL6 enzyme activity. Enzyme structure modelling using the crystal structure of human MAGL, PDB ID 3HJU [Arabidopsis thaliana]; the glycine and serine residues of the GxSxG motif are essential for AtMAGL8 enzyme activity. Enzyme structure modelling using the crystal structure of human MAGL, PDB ID 3HJU [Arabidopsis thaliana]; physiological function (AtMAGL16 may not be involved in the hydrolysis of lipid substrates) [Arabidopsis thaliana]
Variants: G111S (site-directed mutagenesis by overlap extension PCR, inactive mutant) [Homo sapiens, Arabidopsis thaliana]; G115S (site-directed mutagenesis by overlap extension PCR, inactive mutant) [Homo sapiens, Arabidopsis thaliana]; G117S (site-directed mutagenesis by overlap extension PCR, inactive mutant) [Arabidopsis thaliana]; G121S (site-directed mutagenesis by overlap extension PCR, inactive mutant) [Arabidopsis thaliana]; computational modeling shows that amino acid changes of the GxSxG motif in AtMAGL6 alters the nucleophilic elbow structure, which is the active site of MAGLs. Mutating the GxSxG motif in the recombinant maltose binding protein (MBP):AtMAGL6 protein to SxSxG, GxAxG, and GxSxS motifs completely demolishes the activities of the mutant MAGL [Homo sapiens, Arabidopsis thaliana]; S113A (site-directed mutagenesis by overlap extension PCR, inactive mutant) [Homo sapiens, Arabidopsis thaliana]; S119A (site-directed mutagenesis by overlap extension PCR, inactive mutant) [Arabidopsis thaliana]; S139G (no significant differences are observed between the activities of AtMAGL16 wild-type form harboring the SxSxG (Ser139-Ser141-Gly143) motif, and mutant AtMAGL16 containing the GxSxG motif) [Arabidopsis thaliana]
Subunits: x * 72000, about, recombinant MBP-tagged wild-type and mutant enzymes, SDS-PAGE [Arabidopsis thaliana]
pH optimum: 8-9 (assay at) [Homo sapiens, Arabidopsis thaliana]
Temperature optimum: 30 °C (assay at) [Homo sapiens, Arabidopsis thaliana]
Cloning: gene MGLL, sequence comparisons and phylogenetic analysis and tree, recombinant expression of MBP-tagged wild-type and mutant enzymes in Escherichia coli [Homo sapiens]; gene PLP16, sequence comparisons and phylogenetic analysis, recombinant expression of MBP-tagged wild-type and mutant enzymes in Escherichia coli [Arabidopsis thaliana]; gene PLP6, sequence comparisons and phylogenetic analysis and tree, recombinant expression of MBP-tagged wild-type and mutant enzymes in Escherichia coli [Arabidopsis thaliana]; gene PLP8, sequence comparisons and phylogenetic analysis and tree, recombinant expression of MBP-tagged wild-type and mutant enzymes in Escherichia coli [Arabidopsis thaliana]
Purification: recombinant MBP-tagged wild-type and mutant enzymes from Escherichia coli by amylose affinity chromatography [Homo sapiens, Arabidopsis thaliana]

De Leo, M.; Huallpa, C.G.; Alvarado, B.; Granchi, C.; Poli, G.; De Tommasi, N.; Braca, A. New diterpenes from Salvia pseudorosmarinus and their activity as inhibitors of monoacylglycerol lipase (MAGL) (2018), Fitoterapia, 130, 251-258 .
Organisms: Homo sapiens
Substrates and products: 4-nitrophenyl acetate + H2O -> 4-nitrophenol + acetate
Activators (+): no effect by DTT at 0.1 mM
Inhibitors (-): (4-(4-chlorobenzoyl)piperidin-1-yl)(4-methoxyphenyl)-methanone; 12-deacetylsplendidin C (poor inhibition); 2-dehydroxysalvileucanthsin A (poor inhibition); eriodictyol; jewenol A (reversible inhibitor, catalytic site binding structure, overview); diterpenes from Salvia pseudorosmarinus and their activity as inhibitors of monoacylglycerol lipase (MAGL), NMR structure analysis, molecular docking into the catalytic site of the enzyme, overview. No effect by DTT at 0.1 mM and by galloflavin; oleanolic acid; pedalitin; Protocatechualdehyde; pseudorosmaricin (poor inhibition)
IC50: 0.0117 mM for (4-(4-chlorobenzoyl)piperidin-1-yl)(4-methoxyphenyl)-methanone (pH 7.2, temperature not specified in the publication); 0.0468 mM for jewenol A (pH 7.2, temperature not specified in the publication); 0.2 mM for 12-deacetylsplendidin C (above, pH 7.2, temperature not specified in the publication); 0.2 mM for 2-dehydroxysalvileucanthsin A (above, pH 7.2, temperature not specified in the publication); 0.2 mM for pseudorosmaricin (above, pH 7.2, temperature not specified in the publication)
Source tissue: commercial preparation
pH optimum: 7.2 (assay at)

Kishimoto, Y.; Cagniard, B.; Yamazaki, M.; Nakayama, J.; Sakimura, K.; Kirino, Y.; Kano, M. Task-specific enhancement of hippocampus-dependent learning in mice deficient in monoacylglycerol lipase, the major hydrolyzing enzyme of the endocannabinoid 2-arachidonoylglycerol (2015), Front. Behav. Neurosci., 9, 134 .
Organisms: Mus musculus, Mus musculus C57BL/6N
Natural substrates and products: 2-arachidonoylglycerol + H2O -> arachidonoate + glycerol [Mus musculus, Mus musculus C57BL/6N]
Function: malfunction (task-specific enhancement of hippocampus-dependent learning occurs in mice deficient in monoacylglycerol lipase. In the object recognition and water-finding tests, MGL KO mice exhibit enhanced memory acquisition. In contrast, in the contextual fear conditioning, MGL KO mice tend to show slower memory extinction. Trace eyeblink conditioning is not altered in MGL KO mice throughout the acquisition and extinction phases. Enhanced visuospatial latent memory in MGL KO mice. Extinction of recognition learning is impaired in MGL KO mice. Behavioral phenotype, detailed overview) [Mus musculus]; physiological function (monoacylglycerol lipase is the major hydrolyzing enzyme of the endocannabinoid 2-arachidonoylglycerol. 2-Arachidonoylglycerol (2-AG) signaling is important for hippocampus-dependent learning and memory, but its contribution is highly task-dependent) [Mus musculus]
Source tissue: cerebellum [Mus musculus]; embryonic stem cell [Mus musculus]; hippocampus [Mus musculus]

Tyukhtenko, S.; Karageorgos, I.; Rajarshi, G.; Zvonok, N.; Pavlopoulos, S.; Janero, D.R.; Makriyannis, A. Specific inter-residue interactions as determinants of human monoacylglycerol lipase catalytic competency a role for global conformational chanages (2016), J. Biol. Chem., 291, 2556-2565 .
Organisms: Homo sapiens
Substrates and products: 2-arachidonoylglycerol + H2O -> arachidonoate + glycerol; direct NMR detection of a reversible equilibrium between active and inactive states of human MGL (hMGL) that is slow on the NMR time scale and can be modulated in a controlled manner by pH, temperature, and select point mutations
Inhibitors (-): structure-based MGL inhibitor design
KM: Michaelis-Menten kinetics; 0.012 mM for 2-arachidonoylglycerol (pH 7.4, 22°C, mutant H54A); 0.022 mM for 2-arachidonoylglycerol (pH 7.4, 22°C, soluble wild-type variant); 0.0222 mM for 2-arachidonoylglycerol (pH 7.4, 22°C, mutant H272A); 0.0308 mM for 2-arachidonoylglycerol (pH 7.4, 22°C, mutant H272S); 0.0362 mM for 2-arachidonoylglycerol (pH 7.4, 22°C, mutant H272Y); 0.0366 mM for 2-arachidonoylglycerol (pH 7.4, 22°C, mutant H49A); 0.122 mM for 2-arachidonoylglycerol (pH 7.4, 22°C, mutant H103A)
kcat: 11 s-1 for 2-arachidonoylglycerol (pH 7.4, 22°C, mutant H54A); 13000 s-1 for 2-arachidonoylglycerol (pH 7.4, 22°C, mutant H272S); 14000 s-1 for 2-arachidonoylglycerol (pH 7.4, 22°C, mutant H103A); 45000 s-1 for 2-arachidonoylglycerol (pH 7.4, 22°C, mutant H272A); 70000 s-1 for 2-arachidonoylglycerol (pH 7.4, 22°C, mutant H272Y); 160000 s-1 for 2-arachidonoylglycerol (pH 7.4, 22°C, mutant H49A); 570000 s-1 for 2-arachidonoylglycerol (pH 7.4, 22°C, soluble wild-type variant)
kcat/KM: 917 mM-1 s-1 for 2-arachidonoylglycerol (pH 7.4, 22°C, mutant H54A); 2027 mM-1 s-1 for 2-arachidonoylglycerol (pH 7.4, 22°C, mutant H272A); 4372 mM-1 s-1 for 2-arachidonoylglycerol (pH 7.4, 22°C, mutant H49A); 25909 mM-1 s-1 for 2-arachidonoylglycerol (pH 7.4, 22°C, soluble wild-type variant); 114754 mM-1 s-1 for 2-arachidonoylglycerol (pH 7.4, 22°C, mutant H103A); 422078 mM-1 s-1 for 2-arachidonoylglycerol (pH 7.4, 22°C, mutant H272S); 1933700 mM-1 s-1 for 2-arachidonoylglycerol (pH 7.4, 22°C, mutant H272Y)
Function: evolution (the enzyme is a member of the serine hydrolase superfamily); a network of aromatic interactions and hydrogen bonds regulates hMGL active-inactive state interconversion. Specific inter-residue interactions within hMGL modulate the enzymes function and implicate transitions between active (open) and inactive (closed) states of the hMGL lid domain in controlling substrate access to the enzymes active site. The residues Ser122, His269, and Asp239 form the catalytic triad, hMGL structure-function correlations, overview; physiological function (the serine hydrolase monoacylglycerol lipase (MGL) functions as the main metabolizing enzyme of 2-arachidonoyl glycerol, an endocannabinoid signaling lipid. Monoacylglycerol lipase is largely responsible for the catalytic inactivation of the endocannabinoid signaling lipid, 2-arachidonoylglycerol, and regulates a fatty acid network that promotes tumorigenesis)
Variants: H103A (site-directed mutagenesis, the mutant shows 20fold reduced catalytic efficiency compared to wild-type); H269A (site-directed mutagenesis, structural comparison to the wild-type enzyme by NMR spectrometry); H272A (site-directed mutagenesis, the mutant shows 13fold reduced catalytic efficiency compared to wild-type); H272S (site-directed mutagenesis, the mutant shows 58fold reduced catalytic efficiency compared to wild-type); H272Y (site-directed mutagenesis, the muant shows 12fold reduced catalytic efficiency compared to wild-type); H49A (site-directed mutagenesis, the mutant shows 5fold reduced catalytic efficiency compared to wild-type); H54A (site-directed mutagenesis, structural comparison to the wild-type enzyme by NMR spectrometry, the mutant shows a dramatic 25000fold loss in hMGL catalytic efficiency compared to wild-type); L169S/L176S (site-directed mutagenesis, hMGL function is not significantly compromised by the mutation, structural comparison to the wild-type enzyme by NMR spectrometry); S122C (site-directed mutagenesis, structural comparison to the wild-type enzyme by NMR spectrometry)
Subunits: x * 34100, SDS-PAGE; simultaneous NMR detection of both active and inactive hMGL states in solution
pH optimum: 7.4 (assay at)

Xiang, W.; Shi, R.; Kang, X.; Zhang, X.; Chen, P.; Zhang, L.; Hou, A.; Wang, R.; Zhao, Y.; Zhao, K.; Liu, Y.; Ma, Y.; Luo, H.; Shang, S.; Zhang, J.; He, F.; Yu, S.; Gan, L.; Shi, C.; Li, Y.; Yang, W.; Liang, H.; Miao, H. Monoacylglycerol lipase regulates cannabinoid receptor 2-dependent macrophage activation and cancer progression (2018), Nat. Commun., 9, 2574 .
Organisms: Homo sapiens, Mus musculus
Function: malfunction (deficiency of monoacylglycerol lipase (MGLL) results in lipid overload in tumor-associated macrophages. MGLL deficiency promotes CB2/TLR4-dependent macrophage activation, which further suppresses the function of tumor-associated CD8+ T cells, and contributes to lipid accumulation. Treatment with CB2 antagonists delays tumor progression in inoculated and genetic cancer models) [Homo sapiens, Mus musculus]; physiological function (monoacylglycerol lipase (MGLL) regulates cannabinoid receptor 2-dependent macrophage activation and cancer progression. Analysis of mechanism underlying MGLL-CB2-regulated macrophage activation using in vitro and mouse models with pharmacological or genetic manipulation. MGLL/CB2 regulates tumor progression in mice, macrophage MGLL inhibits tumor progression via CD8+ T cells, mechanism, overview. MGLL regulates macrophage activity via CB2/TLR4 interaction, CB2 antagonizes TLR-4 signaling in macrophages) [Mus musculus]; physiological function (monoacylglycerol lipase (MGLL) regulates cannabinoid receptor 2-dependent macrophage activation and cancer progression. Analysis of mechanism underlying MGLL-CB2-regulated macrophage activation using in vitro and mouse models with pharmacological or genetic manipulation. Modulation of MGLL-CB2 axis in macrophages might be a promising strategy for cancer treatment. Macrophage MGLL inhibits tumor progression via CD8+ T cells, mechanism, overview. MGLL regulates macrophage activity via CB2/TLR4 interaction) [Homo sapiens]
Source tissue: colonic cancer cell (expression of macrophage MGLL is decreased in cancer tissues) [Mus musculus]; colonic cancer cell (expression of macrophage MGLL is decreased in cancer tissues and positively correlated with the survival of cancer patients) [Homo sapiens]; macrophage [Homo sapiens, Mus musculus]
Variants: the transgene of human MGLL in macrophages largely prolonges the survival of MC-38 tumor-bearing mice [Homo sapiens]; the transgene of human MGLL in macrophages largely prolonges the survival of MC-38 tumor-bearing mice, employment of Rag1 knockout mouse model with lymphocyte deficiency, the antitumor effect of macrophage MGLL is largely attenuated in Rag1 knockout mouse, incidence of lung metastasis in MC-38 tumors is 100%, regardless of wild-type or TgMGLL KO mice, and cytokine expression does not differ between the wild-type and TgMGLL KO macrophages from the spleens of MC-38 tumor-bearing mice. Bone marrow-derived macrophages with the MGLL transgene express much higher levels of IL-1beta and TNFalpha in response to IFNgamma and LPS stimulation and notably lower levels of IL-10, Arg-1, and TGFbeta in response to IL-4 treatment [Mus musculus]
Application: diagnostics (enzyme MGLL in tumor-associated macrophages predicts the survival of colorectal cancer patients) [Homo sapiens]; medicine (expression of macrophage MGLL is decreased in cancer tissues and positively correlated with the survival of cancer patients. Monoacylglycerol lipase is a switch for CB2/TLR4-dependent macrophage activation and a potential target for cancer therapy. Modulation of MGLL-CB2 axis in macrophages might be a promising strategy for cancer treatment) [Homo sapiens]

Kim, R.J.; Kim, H.J.; Shim, D.; Suh, M.C. Molecular and biochemical characterizations of the monoacylglycerol lipase gene family of Arabidopsis thaliana (2016), Plant J., 85, 758-771 .
Organisms: Arabidopsis thaliana
Substrates and products: lysophosphatidylcholine + H2O -> fatty acid + glycerophosphocholine; lysophosphatidylethanolamine + H2O -> fatty acid + glycerophosphoethanolamine; monoacylglycerol + H2O -> fatty acid + glycerol; usage of various lipid substrates containing 18:2 fatty acids at the sn-1 (monoacylglycerol, diacylglycerol, triacylglycerol, lysophosphatidylcholine, lysophosphatidylethanolamine, monogalactosyldiacylglycerol, and digalactosyldiacylglycerol), sn-2 (triacylglycerol and digalactosyldiacylglycerol), and sn-3 (diacylglycerol, triacylglycerol) positions. Isozyme AtMAGL1 is active with monoacylglycerol and lysophosphatidylethanolamine substrates, but not with diacylglycerol, triacylglycerol, and lysophosphatidylcholine substrates. Isozyme regiospecificities and substrate specificities, specificities for monoacylglycerols with various fatty acids at sn-1 position, overview; usage of various lipid substrates containing 18:2 fatty acids at the sn-1 (monoacylglycerol, diacylglycerol, triacylglycerol, lysophosphatidylcholine, lysophosphatidylethanolamine, monogalactosyldiacylglycerol, and digalactosyldiacylglycerol), sn-2 (triacylglycerol and digalactosyldiacylglycerol), and sn-3 (diacylglycerol, triacylglycerol) positions. Isozyme AtMAGL10 is active with monoacylglycerol substrates, but not with diacylglycerol, triacylglycerol, lysophosphatidylethanolamine, and lysophosphatidylcholine substrates. Isozyme regiospecificities and substrate specificities, specificities for monoacylglycerols with various fatty acids at sn-1 position, overview; usage of various lipid substrates containing 18:2 fatty acids at the sn-1 (monoacylglycerol, diacylglycerol, triacylglycerol, lysophosphatidylcholine, lysophosphatidylethanolamine, monogalactosyldiacylglycerol, and digalactosyldiacylglycerol), sn-2 (triacylglycerol and digalactosyldiacylglycerol), and sn-3 (diacylglycerol, triacylglycerol) positions. Isozyme AtMAGL11 is inactive with monoacylglycerol, diacylglycerol, triacylglycerol, lysophosphatidylcholine, and lysophosphatidylethanolamine substrates. Isozyme regiospecificities and substrate specificities, specificities for monoacylglycerols with various fatty acids at sn-1 position, overview; usage of various lipid substrates containing 18:2 fatty acids at the sn-1 (monoacylglycerol, diacylglycerol, triacylglycerol, lysophosphatidylcholine, lysophosphatidylethanolamine, monogalactosyldiacylglycerol, and digalactosyldiacylglycerol), sn-2 (triacylglycerol and digalactosyldiacylglycerol), and sn-3 (diacylglycerol, triacylglycerol) positions. Isozyme AtMAGL14 is active with monoacylglycerol substrates, but not with diacylglycerol, triacylglycerol, lysophosphatidylethanolamine, and lysophosphatidylcholine substrates. Isozymes regiospecificities and substrate specificities, specificities for monoacylglycerols with various fatty acids at sn-1 position, overview; usage of various lipid substrates containing 18:2 fatty acids at the sn-1 (monoacylglycerol, diacylglycerol, triacylglycerol, lysophosphatidylcholine, lysophosphatidylethanolamine, monogalactosyldiacylglycerol, and digalactosyldiacylglycerol), sn-2 (triacylglycerol and digalactosyldiacylglycerol), and sn-3 (diacylglycerol, triacylglycerol) positions. Isozyme AtMAGL15 is active with monoacylglycerol substrates, but not with diacylglycerol, triacylglycerol, lysophosphatidylethanolamine, and lysophosphatidylcholine substrates. Isozymes regiospecificities and substrate specificities, specificities for monoacylglycerols with various fatty acids at sn-1 position, overview; usage of various lipid substrates containing 18:2 fatty acids at the sn-1 (monoacylglycerol, diacylglycerol, triacylglycerol, lysophosphatidylcholine, lysophosphatidylethanolamine, monogalactosyldiacylglycerol, and digalactosyldiacylglycerol), sn-2 (triacylglycerol and digalactosyldiacylglycerol), and sn-3 (diacylglycerol, triacylglycerol) positions. Isozyme AtMAGL16 is active with monoacylglycerol substrates, but not with diacylglycerol, triacylglycerol, lysophosphatidylethanolamine, and lysophosphatidylcholine substrates. Isozymes regiospecificities and substrate specificities, specificities for monoacylglycerols with various fatty acids at sn-1 position, overview
Substrates and products: usage of various lipid substrates containing 18:2 fatty acids at the sn-1 (monoacylglycerol, diacylglycerol, triacylglycerol, lysophosphatidylcholine, lysophosphatidylethanolamine, monogalactosyldiacylglycerol, and digalactosyldiacylglycerol), sn-2 (triacylglycerol and digalactosyldiacylglycerol), and sn-3 (diacylglycerol, triacylglycerol) positions. Isozyme AtMAGL2 is active with monoacylglycerol and lysophosphatidylethanolamine substrates, but not with diacylglycerol, triacylglycerol, lysophosphatidylcholine, monogalactosyldiacylglycerol, and digalactosyldiacylglycerol substrates. Isozyme regiospecificities and substrate specificities, specificities for monoacylglycerols with various fatty acids at sn-1 position, overview; usage of various lipid substrates containing 18:2 fatty acids at the sn-1 (monoacylglycerol, diacylglycerol, triacylglycerol, lysophosphatidylcholine, lysophosphatidylethanolamine, monogalactosyldiacylglycerol, and digalactosyldiacylglycerol), sn-2 (triacylglycerol and digalactosyldiacylglycerol), and sn-3 (diacylglycerol, triacylglycerol) positions. Isozyme AtMAGL3 is inactive with monoacylglycerol, diacylglycerol, triacylglycerol, lysophosphatidylcholine, and lysophosphatidylethanolamine substrates. Isozyme regiospecificities and substrate specificities, specificities for monoacylglycerols with various fatty acids at sn-1 position, overview; usage of various lipid substrates containing 18:2 fatty acids at the sn-1 (monoacylglycerol, diacylglycerol, triacylglycerol, lysophosphatidylcholine, lysophosphatidylethanolamine, monogalactosyldiacylglycerol, and digalactosyldiacylglycerol), sn-2 (triacylglycerol and digalactosyldiacylglycerol), and sn-3 (diacylglycerol, triacylglycerol) positions. Isozyme AtMAGL4 is active with monoacylglycerol, lysophosphatidylcholine, and lysophosphatidylethanolamine substrates, but not with diacylglycerol, and triacylglycerol substrates as well as with monogalactosyldiacylglycerol and digalactosyldiacylglycerol substrates. Isozyme regiospecificities and substrate specificities, specificities for monoacylglycerols with various fatty acids at sn-1 position, overview; usage of various lipid substrates containing 18:2 fatty acids at the sn-1 (monoacylglycerol, diacylglycerol, triacylglycerol, lysophosphatidylcholine, lysophosphatidylethanolamine, monogalactosyldiacylglycerol, and digalactosyldiacylglycerol), sn-2 (triacylglycerol and digalactosyldiacylglycerol), and sn-3 (diacylglycerol, triacylglycerol) positions. Isozyme AtMAGL5 is inactive with monoacylglycerol, diacylglycerol, triacylglycerol, lysophosphatidylcholine, lysophosphatidylethanolamine, monogalactosyldiacylglycerol, and digalactosyldiacylglycerol substrates. Isozyme regiospecificities and substrate specificities, specificities for monoacylglycerols with various fatty acids at sn-1 position, overview; usage of various lipid substrates containing 18:2 fatty acids at the sn-1 (monoacylglycerol, diacylglycerol, triacylglycerol, lysophosphatidylcholine, lysophosphatidylethanolamine, monogalactosyldiacylglycerol, and digalactosyldiacylglycerol), sn-2 (triacylglycerol and digalactosyldiacylglycerol), and sn-3 (diacylglycerol, triacylglycerol) positions. Isozyme AtMAGL6 is active with monoacylglycerol substrates, but not with diacylglycerol, triacylglycerol, lysophosphatidylethanolamine, and lysophosphatidylcholine substrates. Isozyme regiospecificities and substrate specificities, specificities for monoacylglycerols with various fatty acids at sn-1 position, overview; usage of various lipid substrates containing 18:2 fatty acids at the sn-1 (monoacylglycerol, diacylglycerol, triacylglycerol, lysophosphatidylcholine, lysophosphatidylethanolamine, monogalactosyldiacylglycerol, and digalactosyldiacylglycerol), sn-2 (triacylglycerol and digalactosyldiacylglycerol), and sn-3 (diacylglycerol, triacylglycerol) positions. Isozyme AtMAGL7 is active with monoacylglycerol substrates, but not with diacylglycerol, triacylglycerol, lysophosphatidylethanolamine, and lysophosphatidylcholine substrates. Isozyme regiospecificities and substrate specificities, specificities for monoacylglycerols with various fatty acids at sn-1 position, overview
Substrates and products: usage of various lipid substrates containing 18:2 fatty acids at the sn-1 (monoacylglycerol, diacylglycerol, triacylglycerol, lysophosphatidylcholine, lysophosphatidylethanolamine, monogalactosyldiacylglycerol, and digalactosyldiacylglycerol), sn-2 (triacylglycerol and digalactosyldiacylglycerol), and sn-3 (diacylglycerol, triacylglycerol) positions. Isozyme AtMAGL8 is active with monoacylglycerol substrates, but not with diacylglycerol, triacylglycerol, lysophosphatidylethanolamine, and lysophosphatidylcholine substrates. Isozyme regiospecificities and substrate specificities, specificities for monoacylglycerols with various fatty acids at sn-1 position, overview; usage of various lipid substrates containing 18:2 fatty acids at the sn-1 (monoacylglycerol, diacylglycerol, triacylglycerol, lysophosphatidylcholine, lysophosphatidylethanolamine, monogalactosyldiacylglycerol, and digalactosyldiacylglycerol), sn-2 (triacylglycerol and digalactosyldiacylglycerol), and sn-3 (diacylglycerol, triacylglycerol) positions. Isozyme AtMAGL9 is active with monoacylglycerol substrates, but not with diacylglycerol, triacylglycerol, lysophosphatidylethanolamine, and lysophosphatidylcholine substrates. Isozyme regiospecificities and substrate specificities, specificities for monoacylglycerols with various fatty acids at sn-1 position, overview
KM: 0.15 mM for monoacylglycerol (pH 8.0, 30°C, AtMAGL8); 0.16 mM for monoacylglycerol (pH 8.0, 30°C, AtMAGL15); 0.16 mM for monoacylglycerol (pH 8.0, 30°C, AtMAGL6); 0.17 mM for monoacylglycerol (pH 8.0, 30°C, AtMAGL1); 0.17 mM for monoacylglycerol (pH 8.0, 30°C, AtMAGL10); 0.17 mM for monoacylglycerol (pH 8.0, 30°C, AtMAGL9); 0.2-0.25 mM for monoacylglycerol (pH 8.0, 30°C, AtMAGL2); 0.2-0.25 mM for monoacylglycerol (pH 8.0, 30°C, AtMAGL4); 0.2-0.25 mM for monoacylglycerol (pH 8.0, 30°C, AtMAGL7); 0.22 mM for lysophosphatidylethanolamine (pH 8.0, 30°C, AtMAGL4); 0.24 mM for lysophosphatidylethanolamine (pH 8.0, 30°C, AtMAGL4); 0.25 mM for lysophosphatidylcholine (pH 8.0, 30°C, AtMAGL4); 0.28 mM for lysophosphatidylethanolamine (pH 8.0, 30°C, AtMAGL1); 0.3 mM for monoacylglycerol (pH 8.0, 30°C, AtMAGL14); 0.3 mM for monoacylglycerol (pH 8.0, 30°C, AtMAGL16)
Specific activity: 0.07 µmol/min/mg (monoacylglycerol substrate, pH 8.0, 38°C, AtMAGL14); 0.08 µmol/min/mg (monoacylglycerol substrate, pH 8.0, 38°C, AtMAGL4); 0.09 µmol/min/mg (monoacylglycerol substrate, pH 8.0, 38°C, AtMAGL14); 0.14 µmol/min/mg (monoacylglycerol substrate, pH 8.0, 38°C, AtMAGL10); 0.16 µmol/min/mg (lysophosphatidylethanolamine, pH 8.0, 38°C, AtMAGL1); 0.17 µmol/min/mg (monoacylglycerol substrate, pH 8.0, 38°C, AtMAGL14); 0.2 µmol/min/mg (monoacylglycerol substrate, pH 8.0, 38°C, AtMAGL9); 0.33 µmol/min/mg (lysophosphatidylethanolamine, pH 8.0, 38°C, AtMAGL2); 0.38 µmol/min/mg (lysophosphatidylcholine, pH 8.0, 38°C, AtMAGL4); 0.41 µmol/min/mg (lysophosphatidylethanolamine, pH 8.0, 38°C, AtMAGL4); 0.52 µmol/min/mg (monoacylglycerol substrate, pH 8.0, 38°C, AtMAGL1); 0.63 µmol/min/mg (monoacylglycerol substrate, pH 8.0, 38°C, AtMAGL2); 1.77 µmol/min/mg (monoacylglycerol substrate, pH 8.0, 38°C, AtMAGL7); 12.11 µmol/min/mg (monoacylglycerol substrate, pH 8.0, 38°C, AtMAGL8); 23.93 µmol/min/mg (monoacylglycerol substrate, pH 8.0, 38°C, AtMAGL6)
Function: metabolism (monoacylglycerol lipases (MAGLs) catalyze the last step of triacylglycerol breakdown, which is the hydrolysis of monoacylglycerol (MAG) to fatty acid and glycerol); computational three-dimensional structure modeling; computational three-dimensional structure modeling. Comparison of three dimensional protein models between Arabidopsis monoacylglycerol lipase (AtMAGL8) and the human protein; physiological function (monoacylglycerol lipases (MAGLs) catalyze the last step of triacylglycerol breakdown, which is the hydrolysis of monoacylglycerol (MAG) to fatty acid and glycerol)
Localisation: cytosol; endoplasmic reticulum; Golgi apparatus
pH optimum: 8 (assay at); 8-9
pH range: 6-9.5 (activity range, profile overview)
Temperature optimum: 30 °C (assay at)
Cloning: recombinant expression of C-terminally eYFP-tagged enzyme tobacco epidermal cells or protoplast cells

Enzyme: EC 3.1.1.23: acylglycerol lipase.
Kim 2016a, Protein: At1g76980 (O49284), PLP6 (O80959), PLP8 (Q8H133) [Arabidopsis thaliana]; MGLL (Q99685) [Homo sapiens]
Kim 2016a, Names used: MAGL16 [Arabidopsis thaliana]; MAGL6 [Arabidopsis thaliana]; MAGL8 [Arabidopsis thaliana]; MGL [Homo sapiens]; MGLL [Homo sapiens]; monoacylglycerol lipase [Homo sapiens, Arabidopsis thaliana]; patatin-like protein 16 (UniProt) [Arabidopsis thaliana]; patatin-like protein 6 (UniProt) [Arabidopsis thaliana]; patatin-like protein 8 (UniProt) [Arabidopsis thaliana]; PLP16 [Arabidopsis thaliana]; PLP6 [Arabidopsis thaliana]; PLP8 [Arabidopsis thaliana]
De Leo 2018, Protein: MGLL (Q99685)
De Leo 2018, Names used: MAGL; monoacylglycerol lipase
Kishimoto 2015, Protein: Mgll (O35678) [Mus musculus, Mus musculus C57BL/6N]
Kishimoto 2015, Names used: MGL [Mus musculus]; MGLL (UniProt) [Mus musculus]; monoacylglycerol lipase [Mus musculus]
Tyukhtenko 2016, Protein: MGLL (Q99685)
Tyukhtenko 2016, Names used: HMGL; MGL; monoacylglycerol lipase
Xiang 2018, Protein: MGLL (Q99685) [Homo sapiens]; Mgll (O35678) [Mus musculus]
Xiang 2018, Names used: MGLL [Homo sapiens, Mus musculus]; monoacylglycerol lipase [Homo sapiens, Mus musculus]
Kim 2016b, Protein: PLP1 (O23179), PLP5 (O23180), PLP3 (O23181), PLP2 (O48723), At1g76980 (O49284), PLP6 (O80959), PLP8 (Q8H133), PLP9 (Q93ZQ3), PLP4 (Q9FIY1), PLP7 (Q9SV43)
Kim 2016b, Names used: AtMAGL; AtMAGL1; AtMAGL10; AtMAGL11; AtMAGL14; AtMAGL15; AtMAGL16; AtMAGL2; AtMAGL3; AtMAGL4; AtMAGL5; AtMAGL6; AtMAGL7; AtMAGL8; AtMAGL9; MAGL; monoacylglycerol lipase; patatin-like protein 1 (UniProt); patatin-like protein 2 (UniProt); patatin-like protein 3 (UniProt); patatin-like protein 4 (UniProt); patatin-like protein 5 (UniProt); patatin-like protein 6 (UniProt); patatin-like protein 7 (UniProt); patatin-like protein 8 (UniProt); patatin-like protein 9 (UniProt); PLP1; PLP2; PLP3; PLP4; PLP5; PLP6; PLP7; PLP8; PLP9